Pathway: glutathione biosynthesis
Organism: Escherichia coli O9:H4 (strain HS)

Class: Sulfur metabolism

Sub-pathway: glutathione from L-cysteine and L-glutamate
Step 1 of 2: Glutamate--cysteine ligase, gene gshA (EcHS_A2824), UniProt A8A3H0, EC 6.3.2.2
  L-cysteine + L-glutamate + ATP = gamma-L-glutamyl-L-cysteine + ADP + phosphate + H(+) [RHEA:13285]
  Evidence for the pathway: by sequence model
